Relations of Homo sapiens NDST4 in Recon X, through Pathway Commons
These relations were computed from reaction records, so a cited paper may support only one of the underlying steps.

NDST4 catalyses a step that follows the step catalysed by EXT1 [PMID 7550340, 7601448, 8782816, 9037597, 9230113, 9473480 and 11 more]; EXT2 [PMID 7550340, 7601448, 8782816, 9037597, 9230113, 9473480 and 11 more]; EXTL1 [PMID 7550340, 7601448, 8782816, 9037597, 9230113, 9473480 and 11 more]; EXTL3 [PMID 7550340, 7601448, 8782816, 9037597, 9230113, 9473480 and 11 more]; SLC35B2 [PMID 7601448, 8619989, 9230113, 9601056, 9915799, 11087757 and 4 more].
NDST4 catalyses a step that precedes the step catalysed by GLCE [PMID 7601448, 9230113, 9601056, 9915799, 11087757, 11274177 and 4 more].
NDST4 controls consumption of 3'-phosphonato-5'-adenylyl sulfate(4-) [PMID 7601448, 9230113, 9601056, 9915799, 11087757, 12634318 and 1 more].
NDST4 controls production of acetate [PMID 7601448, 9230113, 9601056, 9915799, 11087757, 12634318]; adenosine 3',5'-bismonophosphate(4-) [PMID 7601448, 9230113, 9601056, 9915799, 11087757, 12634318 and 1 more].